Adaptive immunity
COVID-19 Disease Map. Organism: Homo sapiens.

Interactions:
- T cell [T cell] => T cell {active} [T cell] (inhibited by CD274 [infected cell] and PDCD1 [T cell], CTLA4 [T cell], LAG3 [T cell]; PMID 33338412, 32203186, 33200082, 32669297)
- T cell {active} [T cell] inhibits T cell lymphopenia [T cell] (PMID 32320677, 32717743)
- (synthesis) => CD4 [T cell] (requires T cell {active} [T cell])
- (synthesis) => CD3E [T cell] (requires T cell {active} [T cell])
- (synthesis) => CD274 [infected cell] (requires SARS-CoV-2 infection [extracellular region]; PMID 34283810, 36609964, 33200082)
- (synthesis) => MHC class I (HLA-C:HLA-A:HLA-B) [infected cell] (inhibited by ORF6 [infected cell], ORF3a [infected cell], ORF7a [infected cell]; PMID 36574644, 34782627)
- MHC class I (HLA-C:HLA-A:HLA-B) [infected cell] inhibits impaired antigen presentation [CD8+ T cell] (PMID 36574644)
- MICB [infected cell] + MICA [infected cell] modulates cytotoxic hyperactivation [CD8+ T cell] (PMID 40608426, 41153412, 34650566)
- GZMB [CD8+ T cell] => GZMB [extracellular region] (transport; requires cytotoxic hyperactivation [CD8+ T cell]; PMID 32492530, 33777054)
- GZMA [CD8+ T cell] => GZMA [extracellular region] (transport; requires cytotoxic hyperactivation [CD8+ T cell]; PMID 32492530, 33777054)
- GZMB [extracellular region] activates apoptosis [extracellular region] (PMID 32492530, 33777054)
- GZMA [extracellular region] activates apoptosis [extracellular region] (PMID 32492530, 33777054)
- (synthesis) => TNFSF13B [extracellular region] (requires SARS-CoV-2 infection [extracellular region]; PMID 36056305, 39888266)
- (synthesis) => TNFSF13 [extracellular region] (requires SARS-CoV-2 infection [extracellular region]; PMID 37891416)
- B cell [B cell] => plasmablast [B cell] (requires TNFSF13B [extracellular region] and TNFSF13 [extracellular region] and TNFRSF13B [B cell]; PMID 37891416, 34210994, 39888266)
- plasmablast [B cell] stimulates autoantibody production [B cell] (PMID 36044993, 34521836)
- plasmablast [B cell] stimulates plasmablast expansion [B cell] (PMID 33296687, 34521836, 36044993)
- CD8+ T cell [CD8+ T cell] stimulates cytotoxic hyperactivation [CD8+ T cell] (PMID 32948688, 32492530, 33777054)
- NCR1 [CD8+ T cell] + KLRK1 [CD8+ T cell] stimulates cytotoxic hyperactivation [CD8+ T cell] (PMID 41153412, 34128959, 32826343)

Genes: HLA-C, HLA-A, HLA-B, CD274, PDCD1, CTLA4, LAG3, CD4, CD3E, KLRK1, GZMA, GZMB, NCR1, MICA, MICB, TNFSF13B, TNFRSF13B, TNFSF13

Outcomes and processes: T cell lymphopenia, impaired antigen presentation, SARS-CoV-2 infection, cytotoxic hyperactivation, apoptosis, plasmablast expansion, autoantibody production